ModelSEED biochemistry: compounds

PM-Toxin A (cpd05460): formula C33H60O8, charge 0, mass 584.0; SMILES CCCCC[C@@H](O)CC(=O)CCCCC[C@@H](O)CC(=O)CCCCC[C@@H](O)CC(=O)CCCCC[C@@H](O)CC(C)=O; InChIKey RFJUKGGHUDCGDN-QWWQXMGCSA-N; synonyms (4R,12R,20R,28R)-4,12,20,28-Tetrahydroxy-2,10,18,26-tritriacontanetetrone; KEGG C08553
Miraxanthin-I (cpd05461): formula C14H17N2O7S, charge -1, mass 355.0; SMILES CS(=O)CCC(/[NH+]=C\C=C1\C=C(C(=O)[O-])[NH2+]C(C(=O)[O-])C1)C(=O)[O-]; InChIKey KRWNKOCPQBHMPM-CEEUPZOTSA-M; KEGG C08554
Miraxanthin-II (cpd05462): formula C13H12N2O8, charge -2, mass 322.0; SMILES O=C([O-])CC(/[NH+]=C\C=C1\C=C(C(=O)[O-])[NH2+]C(C(=O)[O-])C1)C(=O)[O-]; InChIKey YHGOPYILBIAFGW-PVOBATAUSA-L; KEGG C08555
Miraxanthin-III (cpd05463): formula C17H18N2O5, charge 0, mass 328.0; SMILES O=C([O-])C1=C/C(=C/C=[NH+]\CCc2ccc(O)cc2)CC(C(=O)[O-])[NH2+]1; InChIKey LWXJBFFPVPUUSL-JEUDWDASSA-N; KEGG C08556
Miraxanthin-V (cpd05464): formula C17H18N2O6, charge 0, mass 344.0; SMILES O=C([O-])C1=C/C(=C/C=[NH+]\CCc2ccc(O)c(O)c2)C[C@@H](C(=O)[O-])[NH2+]1; InChIKey PDKFHZWVCCZUIF-WPJLFRKISA-N; synonyms miraxanthin V; KEGG C08557; MetaCyc CPD-8659; reaction: Dopamine + Betalamic acid <=> H2O + Miraxanthin-V (rxn15814)
Musca-aurin-I (cpd05466): formula C14H10N3O8, charge -3, mass 348.0; SMILES O=C([O-])C1=C/C(=C/C=N\[C@H](C(=O)[O-])c2cc(=O)[n-]o2)C[C@@H](C(=O)[O-])[NH2+]1; InChIKey NTLQBXNLWGBQAL-KWQFWETISA-K; synonyms Muscaaurin I; KEGG C08559
Musca-aurin-II (cpd05467): formula C18H14N2O10, charge -2, mass 416.0; SMILES O=C([O-])C1=C/C(=C/C=[NH+]\[C@@H](Cc2cc(C(=O)[O-])oc(=O)c2)C(=O)[O-])C[C@@H](C(=O)[O-])[NH2+]1; InChIKey XWXLDVGDOHFZSG-XLBCKWNQSA-L; synonyms Muscaaurin II; KEGG C08560
Tuliposide A (cpd05468): formula C11H18O8, charge 0, mass 278.0; SMILES C=C(CCO)C(=O)O[C@@H]1O[C@H](CO)[C@@H](O)[C@H](O)[C@H]1O; InChIKey SQRUWMQAWMLKPR-DZEUPHNYSA-N; KEGG C08561
Musca-aurin VII (cpd05469): formula C15H15N4O6, charge -1, mass 347.0; SMILES [NH3+][C@@H](Cc1c[n+](C=CC2=CC(C(=O)[O-])=N[C@H](C(=O)[O-])C2)c[nH]1)C(=O)[O-]; InChIKey OROLDOQHKPWCGQ-JQWIXIFHSA-M; synonyms Musca-aurin-VII; Muscaaurin VII; KEGG C08562
Muscapurpurin (cpd05470): formula C18H12N2O10, charge -2, mass 415.0; SMILES O=C([O-])C1=CC(=CC=[N+]2c3c(cc(C(=O)[O-])oc3=O)C[C@H]2C(=O)[O-])C[C@@H](C(=O)[O-])[NH2+]1; InChIKey KAUZSNIDLZSFSR-QWRGUYRKSA-L; KEGG C08563
Portulacaxanthin I (cpd05471): formula C14H15N2O7, charge -1, mass 322.0; SMILES O=C([O-])C1=CC(=CC=[N+]2C[C@H](O)C[C@H]2C(=O)[O-])C[C@@H](C(=O)[O-])[NH2+]1; InChIKey GVARXLMKUDMZFN-MIMYLULJSA-M; KEGG C08564
Portulacaxanthin III (cpd05473): formula C11H11N2O6, charge -1, mass 265.0; SMILES O=C([O-])C/[NH+]=C\C=C1\C=C(C(=O)[O-])[NH2+][C@H](C(=O)[O-])C1; InChIKey ZZZQMKRQWYRKFG-HVXFQPPXSA-M; KEGG C08566
Prebetanin (cpd05474): formula C24H24N2O16S, charge -2, mass 627.0; SMILES O=C([O-])C1=CC(=CC=[N+]2c3cc(O)c(O[C@@H]4O[C@H](COS(=O)(=O)[O-])[C@@H](O)[C@H](O)[C@H]4O)cc3C[C@H]2C(=O)[O-])C[C@H](C(=O)[O-])[NH2+]1; InChIKey OZXPZOHWSFDUDY-RYGANQNKSA-L; KEGG C08567
Vulgaxanthin-I (cpd05475): formula C14H16N3O7, charge -1, mass 336.0; SMILES NC(=O)CC[C@H](/[NH+]=C\C=C1\C=C(C(=O)[O-])[NH2+][C@H](C(=O)[O-])C1)C(=O)[O-]; InChIKey PDBJJFJKNSKTSW-IRFVBRLPSA-M; KEGG C08568
Vulgaxanthin-II (cpd05476): formula C14H14N2O8, charge -2, mass 336.0; SMILES O=C([O-])CC[C@H](/[NH+]=C\C=C1\C=C(C(=O)[O-])[NH2+][C@H](C(=O)[O-])C1)C(=O)[O-]; InChIKey POYIZOSTYKKRNT-OILNYAPZSA-L; KEGG C08569
Tuliposide B (cpd05477): formula C11H18O9, charge 0, mass 294.0; SMILES C=C(C(=O)O[C@@H]1O[C@H](CO)[C@@H](O)[C@H](O)[C@H]1O)C(O)CO; InChIKey KVRQQFBSAHPTAB-FUYPYFFWSA-N; KEGG C08570
gamma-Undecalactone (cpd05478): formula C11H20O2, charge 0, mass 184.0; SMILES CCCCCCC[C@H]1CCC(=O)O1; InChIKey PHXATPHONSXBIL-JTQLQIEISA-N; synonyms 2(3H)-Furanone, 5-heptyldihydro-; KEGG C08571
Uvaricin (cpd05479): formula C39H68O7, charge 0, mass 648.0; SMILES CCCCCCCCCC[C@H](OC(C)=O)[C@H]1CC[C@H]([C@H]2CC[C@H]([C@H](O)CCCCCCCCCCCCC3=C[C@H](C)OC3=O)O2)O1; InChIKey JQOYPOSGHDJFLI-AVNCTIOFSA-N; KEGG C08572
Abyssinone VI (cpd05480): formula C25H28O4, charge 0, mass 392.0; SMILES CC(C)=CCc1cc(/C=C/C(=O)c2ccc(O)cc2O)cc(CC=C(C)C)c1O; InChIKey PEKZTKWPHQWTIM-KPKJPENVSA-N; KEGG C08573
Aurantinidin (cpd05482): formula C15H9O6, charge -1, mass 284.0; SMILES [O-]c1cc2c(O)c([O-])c(O)cc2[o+]c1-c1ccc(O)cc1; InChIKey VGONRPRFJVEJKB-UHFFFAOYSA-M; synonyms 3,5,6,7-tetrahydroxy-2-(4-hydroxyphenyl)chromenium; KEGG C08575; MetaCyc CPD-15048
Azafrin (cpd05488): formula C27H37O4, charge -1, mass 425.0; SMILES CC(/C=C/C=C(C)/C=C/[C@@]1(O)C(C)(C)CCC[C@@]1(C)O)=C\C=C\C=C(C)\C=C\C(=O)[O-]; InChIKey NYWCITDWPAZNBU-DYISAODMSA-M; KEGG C08581
beta-Carotene 5,6-epoxide (cpd05494): formula C40H56O, charge 0, mass 552.0; SMILES CC1=C(/C=C/C(C)=C/C=C/C(C)=C/C=C/C=C(C)/C=C/C=C(C)/C=C/C23OC2(C)CCCC3(C)C)C(C)(C)CCC1; InChIKey RVCRIPILOFSMFG-WWSVUWEKSA-N; synonyms 5,6-Epoxy-beta,beta-carotene; KEGG C08587
Eschscholtzxanthin (cpd05500): formula C40H54O2, charge 0, mass 566.0; SMILES CC1=C[C@@H](O)CC(C)(C)/C1=C\C=C(C)\C=C\C=C(C)\C=C\C=C\C(C)=C\C=C\C(C)=C\C=C1\C(C)=C[C@@H](O)CC1(C)C; InChIKey DHHWDJUUTBWANN-WUEUEEBUSA-N; KEGG C08593
Flavoxanthin (cpd05501): formula C40H56O3, charge 0, mass 584.0; SMILES CC1=C[C@H](O)CC(C)(C)[C@H]1/C=C/C(C)=C/C=C/C(C)=C/C=C/C=C(C)/C=C/C=C(\C)[C@H]1C=C2C(C)(C)C[C@H](O)C[C@@]2(C)O1; InChIKey JRHJXXLCNATYLS-NGZWBNMCSA-N; KEGG C08594
Capensinidin (cpd05502): formula C18H16O7, charge 0, mass 342.0; SMILES COc1cc(C2OC3=CC(=O)[CH-]C(=[O+]C)C3=CC2=O)cc(OC)c1O; InChIKey LHHBYZLNQTWPQH-UHFFFAOYSA-N; KEGG C08595
Fucoxanthin (cpd05503): formula C42H58O6, charge 0, mass 658.0; SMILES CC(=O)O[C@H]1CC(C)(C)C(=C=C/C(C)=C/C=C/C(C)=C/C=C/C=C(C)/C=C/C=C(\C)C(=O)C[C@@]23O[C@]2(C)C[C@@H](O)CC3(C)C)[C@](C)(O)C1; InChIKey SJWWTRQNNRNTPU-ABBNZJFMSA-N; KEGG C08596
Helenien (cpd05504): formula C72H116O4, charge 0, mass 1044.0; SMILES CCCCCCCCCCCCCCCC(=O)O[C@@H]1CC(C)=C(/C=C/C(C)=C/C=C/C(C)=C/C=C/C=C(C)/C=C/C=C(C)/C=C/[C@H]2C(C)=C[C@H](OC(=O)CCCCCCCCCCCCCCC)CC2(C)C)C(C)(C)C1; InChIKey YHGJHDJZIOYZIR-URPSFYETSA-N; synonyms Xantofyl palmitate; KEGG C08597
Carthamone (cpd05505): formula C21H19O11, charge -1, mass 447.0; SMILES O=C1C=C([O-])C(=O)C(O[C@@H]2O[C@H](CO)[C@@H](O)[C@H](O)[C@H]2O)=C1C(=O)/C=C/c1ccc(O)cc1; InChIKey SBAFZBVZGFUKPK-MVAXXSNXSA-M; KEGG C08598
Lactucaxanthin (cpd05506): formula C40H56O2, charge 0, mass 568.0; SMILES CC1=C[C@H](O)CC(C)(C)[C@H]1/C=C/C(C)=C/C=C/C(C)=C/C=C/C=C(C)/C=C/C=C(C)/C=C/[C@H]1C(C)=C[C@H](O)CC1(C)C; InChIKey BIPAHAFBQLWRMC-SUOWZELTSA-N; synonyms epsilon,epsilon-carotene-3,3'-diol; KEGG C08599; MetaCyc CPD-7416; reaction: O2 + epsilon,epsilon-carotene-3-diol + Donor-H2 <=> H2O + Lactucaxanthin + Acceptor (rxn24573)
Silandrin (cpd05507): formula C25H22O9, charge 0, mass 466.0; SMILES COc1cc([C@H]2Oc3ccc([C@@H]4CC(=O)c5c(O)cc(O)cc5O4)cc3O[C@@H]2CO)ccc1O; InChIKey CRPGUMMYQABYES-DNVKUUNQSA-N; KEGG C08600
Lutein 5,6-epoxide (cpd05509): formula C40H56O3, charge 0, mass 584.0; SMILES CC1=C[C@H](O)CC(C)(C)[C@H]1/C=C/C(C)=C/C=C/C(C)=C/C=C/C=C(C)/C=C/C=C(C)/C=C/[C@@]12O[C@]1(C)C[C@@H](O)CC2(C)C; InChIKey DYUUPIKEWLHQGQ-FJOIUHRLSA-N; KEGG C08602
Lycoxanthin (cpd05510): formula C40H56O, charge 0, mass 552.0; SMILES CC(C)=CCC/C(C)=C/C=C/C(C)=C/C=C/C(C)=C/C=C/C=C(C)/C=C/C=C(C)/C=C/C=C(\C)CC/C=C(\C)CO; InChIKey IFTRFNLCKUZSNG-SFEKFZNLSA-N; KEGG C08603
Citroxanthin (cpd05512): formula C40H56O, charge 0, mass 552.0; SMILES CC1=C(/C=C/C(C)=C/C=C/C(C)=C/C=C/C=C(C)/C=C/C=C(\C)C2C=C3C(C)(C)CCCC3(C)O2)C(C)(C)CCC1; InChIKey GFPJSSAOISEBQL-FZKBJVJCSA-N; synonyms Mutatochrome; KEGG C08605
Physalien (cpd05516): formula C72H116O4, charge 0, mass 1044.0; SMILES CCCCCCCCCCCCCCCC(=O)O[C@@H]1CC(C)=C(/C=C/C(C)=C/C=C/C(C)=C/C=C/C=C(C)/C=C/C=C(C)/C=C/C2=C(C)C[C@@H](OC(=O)CCCCCCCCCCCCCCC)CC2(C)C)C(C)(C)C1; InChIKey XACHQDDXHDTRLX-XLVVAOPESA-N; synonyms Zeaxanthin dipalmitate; KEGG C08609
Rhodoxanthin (cpd05517): formula C40H50O2, charge 0, mass 562.0; SMILES CC1=CC(=O)CC(C)(C)/C1=C\C=C(C)\C=C\C=C(C)\C=C\C=C\C(C)=C\C=C\C(C)=C\C=C1\C(C)=CC(=O)CC1(C)C; InChIKey VWXMLZQUDPCJPL-ZDHAIZATSA-N; KEGG C08610
Rubixanthin (cpd05518): formula C40H56O, charge 0, mass 552.0; SMILES CC(C)=CCC/C(C)=C/C=C/C(C)=C/C=C/C(C)=C/C=C/C=C(C)/C=C/C=C(C)/C=C/C1=C(C)C[C@@H](O)CC1(C)C; InChIKey ABTRFGSPYXCGMR-AXXBKCDFSA-N; KEGG C08611
Cyanidin 3-O-(6''-glucosyl-2''-xylosylgalactoside) (cpd05519): formula C32H38O20, charge 0, mass 741.0; SMILES [O-]c1cc(O)cc2[o+]c(-c3ccc(O)c(O)c3)c(O[C@@H]3O[C@H](CO[C@@H]4O[C@H](CO)[C@@H](O)[C@H](O)[C@H]4O)[C@H](O)[C@H](O)[C@H]3O[C@@H]3OC[C@@H](O)[C@H](O)[C@H]3O)cc12; InChIKey RAHCBDLMLRVOBZ-KMLVFDMGSA-N; synonyms Cyanidin 3-O-(6-O-beta-D-glucosyl-2-O-beta-D-xylosyl-beta-D-galactoside); KEGG C08612; reaction: Cyanidin 3-O-(6''-glucosyl-2''-xylosylgalactoside) + p-Coumaroyl-D-glucose <=> beta-D-Glucose + Cyanidin 3-O-[6-O-(6-O-4-hydroxycinnamoyl-beta-D-glucosyl)-2-O-beta-D-xylosyl-beta-D-galactoside] (rxn40094)
Asiatic acid (cpd05524): formula C30H47O5, charge -1, mass 487.0; SMILES C[C@H]1[C@H](C)CC[C@]2(C(=O)[O-])CC[C@]3(C)C(=CC[C@@H]4[C@@]5(C)C[C@@H](O)[C@H](O)[C@@](C)(CO)[C@@H]5CC[C@]43C)[C@H]12; InChIKey JXSVIVRDWWRQRT-UYDOISQJSA-M; synonyms (2alpha,3beta)-2,3,23-trihydroxyurs-12-en-28-oate; asiatate; KEGG C08617; MetaCyc CPD-25695
Dammarenediol-I (cpd05528): formula C30H52O2, charge 0, mass 444.0; SMILES CC(C)=CCCC(C)(O)[C@H]1CC[C@]2(C)[C@@H]1CC[C@@H]1[C@@]3(C)CC[C@H](O)C(C)(C)[C@@H]3CC[C@]12C; InChIKey NLHQJXWYMZLQJY-AYHBXSNGSA-N; KEGG C08621
Dipterocarpol (cpd05529): formula C30H50O2, charge 0, mass 442.0; SMILES CC(C)=CCCC(C)(O)[C@H]1CC[C@]2(C)[C@@H]1CC[C@@H]1[C@@]3(C)CCC(=O)C(C)(C)[C@@H]3CC[C@]12C; InChIKey NJICGAVMYWKCMW-GWJXCKMPSA-N; KEGG C08622
alpha-Elemolic acid (cpd05530): formula C30H47O3, charge -1, mass 455.0; SMILES CC(C)=CCC[C@H](C(=O)[O-])[C@@H]1CC[C@]2(C)C3=C(CC[C@@]12C)[C@@]1(C)CC[C@@H](O)C(C)(C)[C@@H]1CC3; InChIKey NBSBUIQBEPROBM-IMJUUJEHSA-M; KEGG C08623
Fernene (cpd05532): formula C30H50, charge 0, mass 410.0; SMILES CC(C)[C@H]1CC[C@@H]2[C@]1(C)CC[C@]1(C)[C@H]3CC[C@H]4C(C)(C)CCC[C@]4(C)C3=CC[C@@]21C; InChIKey ZHDRLFGZQZCZKX-BQOUFORSSA-N; KEGG C08625
Friedelin (cpd05533): formula C30H50O, charge 0, mass 426.0; SMILES C[C@H]1C(=O)CC[C@@H]2[C@]1(C)CC[C@H]1[C@@]2(C)CC[C@@]2(C)[C@@H]3CC(C)(C)CC[C@]3(C)CC[C@]12C; InChIKey OFMXGFHWLZPCFL-SVRPQWSVSA-N; synonyms (-)-friedelin; (4R,4aS,6aS,6bR,8aR,12aR,12bS,14aS,14bS)-4,4a,6b,8a,11,11,12b,14a-octamethylicosahydropicen-3(2H)-one; D:A-friedooleanan-3-one; friedelan-3-one; friedeline; KEGG C08626; MetaCyc CPD-13047; ChEBI 5171; reaction: Squalene 2,3-oxide => Friedelin (rxn16748)
Hopane-29-acetate (cpd05534): formula C32H54O2, charge 0, mass 470.0; SMILES CC(=O)OCC(C)[C@H]1CC[C@]2(C)[C@H]3CC[C@@H]4[C@@]5(C)CCCC(C)(C)[C@@H]5CC[C@@]4(C)[C@]3(C)CC[C@@H]12; InChIKey QSIMBUYUBYRBSU-ALPBESCQSA-N; KEGG C08627; reaction: Supraene => Hopane-29-acetate (rxn12176)
Cyanidin 3,5,3'-tri-O-glucoside (cpd05536): formula C33H40O21, charge 0, mass 771.0; SMILES [O-]c1cc(O[C@@H]2O[C@H](CO)[C@@H](O)[C@H](O)[C@H]2O)c2cc(O[C@@H]3O[C@H](CO)[C@@H](O)[C@H](O)[C@H]3O)c(-c3ccc(O)c(O[C@@H]4O[C@H](CO)[C@@H](O)[C@H](O)[C@H]4O)c3)[o+]c2c1; InChIKey ZOEXTKFPTHFWDY-PQFOCHFESA-N; KEGG C08629
3-Acetyllupeol (cpd05537): formula C32H52O2, charge 0, mass 468.0; SMILES C=C(C)[C@@H]1CC[C@]2(C)CC[C@]3(C)[C@H](CC[C@@H]4[C@@]5(C)CC[C@H](OC(C)=O)C(C)(C)[C@@H]5CC[C@]43C)[C@@H]12; InChIKey ODSSDTBFHAYYMD-YOJQYFTNSA-N; synonyms Lupeol acetate; KEGG C08630
Messagenin (cpd05538): formula C29H48O3, charge 0, mass 442.0; SMILES CC(=O)[C@@H]1CC[C@]2(CO)CC[C@]3(C)[C@H](CC[C@@H]4[C@@]5(C)CC[C@H](O)C(C)(C)[C@@H]5CC[C@]43C)[C@@H]12; InChIKey BSALBDFYJLSIOZ-UGWIBKDRSA-N; KEGG C08631
Papyriferic acid (cpd05539): formula C35H55O8, charge -1, mass 603.0; SMILES CC(=O)O[C@@H]1C[C@@H]2[C@@]3(C)CC[C@@H](OC(=O)CC(=O)[O-])C(C)(C)[C@@H]3CC[C@@]2(C)[C@]2(C)CC[C@H]([C@]3(C)CC[C@H](C(C)(C)O)O3)[C@@H]12; InChIKey RLVAVWQAAQFUOP-GNYBQDBLSA-M; KEGG C08632